Cancer pharmacomicrobiomics: targeting microbiota to optimise cancer therapy outcomes
Cancer pharmacomicrobiomics: targeting microbiota to optimise cancer therapy outcomes. Nick Lung-Ngai Ting, et al. Gut. 2022 Jul;71(7):1412-1425. PMC9185832, F1

Mechanisms of microbiota modulation on chemotherapy response. (A) Irinotecan (CPT-11) is converted to SN-38 to elicit its cytotoxic effect after injection into the body. SN-38 is then detoxified by UGT in the liver to become SN-38G and excreted into the GI tract. The gut bacteria can reactivate and convert SN-38G back to SN-38, causing toxicity to intestinal cells. (B) Bacterial ribonucleotide metabolism activates fluoropyrimidine prodrugs into activated forms for cytotoxic effects. Vitamin B6 and B9 production is required for the metabolism. (C) Intratumoral Gammaproteobacteria with long isoform of cytidine deaminase can inactivate gemcitabine, leading to chemoresistance. (D) CTX increases intestinal permeability to promote Enterococcus hirae translocation into the spleen to increase pathogenic Th17 cells and intratumoral CD8+/CD4+ T cells ratio. (E) Gut microbes can prime tumour-infiltrating myeloid cells via MYD88-dependent pathway for ROS production in response to chemotherapeutic drugs. (F) Antigenicity from oxaliplatin-induced apoptosis of epithelial cells together with immunogenic bacteria, including non-enterotoxigenic Bacteroides fragilis and Erysipelotrichaceae, can stimulate the differentiation of migratory DCs to TFH cells for B cell activation. (G) Microbial metabolites such as butyrate can activate cytotoxic CD8+ T cells to enhance the efficacy of oxaliplatin. (H) Fusobacterium nucleatum can activate TLR4/MYD88-dependent pathway to inhibit certain miRNAs and switch tumour cells from apoptosis to autophagy, leading to chemoresistance. Figure created with BioRender.com. CPT-11, irinotecan; CTL, cytotoxic T lymphocyte; CTX, cyclophosphamide; DCs, dendritic cells; FdUMP, 5-fluorodeoxyuridine 5′-monophosphate; FUMP, 5-fluorouridine 5′-monophosphate; FUTP, 5-fluorouridine 5′-triphosphate; GzmB, Granzyme B; IFN-γ, interferon-γ; IL, interleukin; miRNA, microRNA; MYD88, myeloid differentiation primary response 88; NK, natural killer; PFN, perforin; pTH17 cells, pathogenic T helper 17 cells; ROS, reactive oxygen species; SN-38, 7-ethyl-10-hydroxycamptothecin; TFH, follicular T helper; TLR4, toll-like receptor-4; TNF-α, tumour necrosis factor alpha; Treg, T regulatory cells; UGT, uridine diphosphate glucuronosyltransferase.

Automatic matches of the figure's words to Homo sapiens gene names (unchecked): IL18, GZMB, IFNG, MYD88
